TFB2M: pathway-derived functional interactions
Reactome functional interaction network. Organism: Homo sapiens.

TFB2M is functionally linked, without direction, to [same complex, shared input] TFAM.
TFB2M is functionally linked, without direction, to [same complex] POLRMT.